Target: Acetyl-CoA carboxylase 1
Class: enzyme
Family: Carboxylases
Genes: human ACACA; mouse Acaca; rat Acaca

Ligands:
firsocostat (allosteric modulator, negative, selective; pIC50 8.7; human; PMID 26976583)
CP-640186 (inhibitor, inhibition; pIC50 6.4; human; PMID 16973360)
CP-640186 (inhibitor, inhibition; pIC50 7.3; rat; PMID 19853443)
TOFA (inhibitor, inhibition, selective; pIC50 4.9; human; PMID 14612531)
clesacostat (inhibitor, inhibition; pIC50 7.9; human; PMID 32809824)
compound 21 [PMID: 23981033] (inhibitor, inhibition, selective; pIC50 8.0; human; PMID 23981033)